Reaction: H2O + O2 + 2-Aminomethylpyridine <-> NH3 + H2O2 + Pyridine-2-aldehyde (SABIO-RK)
MetaNetX Reaction: MNXR133298

Lathyrus cicera: primary-amine oxidase (EC 1.4.3.21). Source: Inactivation of copper-containing amine oxidases by turnover products (PMID 14686927).
  - H2O + 2-Aminomethylpyridine + O2 => H2O2 + Pyridine-2-aldehyde + NH3; rate law Michaelis-Menten; pH 7.2, 25 °C; kcat/Km(2-Aminomethylpyridine) 1.5e+04 M^-1 s^-1, kcat 0.47 s^-1